BetI regulon
Shewanella baltica OS155, RegPrecise 3

Biological process: Osmotic stress response
Effector: Betaine
Regulator family: TetR
Regulator locus tag: Sbal_1323
Regulog: BetI - Shewanellaceae
Regulator type: Transcription factor
Regulation mode: repressor
Size: 5 genes in 1 operons
Method: comparative genomics reconstruction; positions are relative to the first gene's start codon

Regulated operons:
- betI-betB-betA-betT-Sbal_1327. Site: TGGATTGAACGTTCAATTAA at -63 (score 7). Genes: betI (Sbal_1323): glycine betaine biosynthesis transcriptional regulator, TetR family; betB (Sbal_1324): Betaine aldehyde dehydrogenase (EC 1.2.1.8); betA (Sbal_1325): Choline dehydrogenase (EC 1.1.99.1); betT (Sbal_1326): Predicted choline transporter BetT, BCCT family; Sbal_1327: Conserved hypothetical protein 2001.
